Curated chemical-gene interactions, Comparative Toxicogenomics Database
Organism: Homo sapiens

Interactions in context:
- [CYP1A2 protein results in increased metabolism of 1,2,5,6-dibenzanthracene] which results in increased chemical synthesis of the compound (PMID 8638931)

Compound: dibenzoanthracene-1,2-dihydrodiol (MeSH C018911)
